ccsapb (ZFIN:ZDB-GENE-081107-51)
GO-CAM causal activity model. Organism: Danio rerio.

Annotated activities:
- ccsapb acts causally upstream of or within cilium movement [PMID 22493317]
- ccsapb acts causally upstream of or within brain development [PMID 22493317]
- ccsapb acts causally upstream of or within determination of heart left/right asymmetry [PMID 22493317]
Other statements:
- ccsapb (located in ciliary basal body) [PMID 22493317]